Transient Receptor Potential channels
Organism: Homo sapiens
Source: scConnect, family

Members (27):
- MCOLN1, MCOLN2, MCOLN3, PKD2, PKD2L1, PKD2L2, TRPA1, TRPC1, TRPC3, TRPC4, TRPC5, TRPC6, TRPC7, TRPM1, TRPM2, TRPM3, TRPM4, TRPM5, TRPM6, TRPM7, TRPM8, TRPV1, TRPV2, TRPV3, TRPV4, TRPV5, TRPV6